Cefepime hydrochloride
KEGG compound C12557
Also called: Cefepime dihydrochloride

## Properties
* Formula: C19H25N6O5S2. HCl. Cl. H2O
* Exact mass: 570.0889
* Mol weight: 571.50

## Comment
* Same as: D01157

## Cross-references
* CAS: 123171-59-5
* PubChem: 582947
* ChEBI: 31368
* NIKKAJI: J1.746.340C
